MNXR164816: 3beta-hydroxysteroid 3-dehydrogenase

Reaction: H(+) + NADPH + 5alpha-cholest-7-en-3-one = NADP(+) + lathosterol
Mass and charge balanced.
Compounds:
- H(+) (MNXM1; mnx:PROTON), H, charge 1, SMILES [H+]
- NADPH (MNXM738702; chebi:57783), C21H26N7O17P3, charge -4, SMILES NC(=O)C1=CN([C@@H]2O[C@H](COP(=O)([O-])OP(=O)([O-])OC[C@H]3O[C@@H](N4C=NC5=C4N=CN=C5N)[C@H](OP(=O)([O-])[O-])[C@@H]3O)[C@@H](O)[C@H]2O)C=CC1
- 5alpha-cholest-7-en-3-one (MNXM741681; chebi:71550), C27H44O, charge 0, SMILES CC(C)CCC[C@@H](C)[C@H]1CC[C@H]2C3=CC[C@H]4CC(=O)CC[C@]4(C)[C@H]3CC[C@]12C
- NADP(+) (MNXM5; chebi:58349), C21H25N7O17P3, charge -3, SMILES NC(=O)C1=CC=C[N+]([C@@H]2O[C@H](COP(=O)([O-])OP(=O)([O-])OC[C@H]3O[C@@H](N4C=NC5=C4N=CN=C5N)[C@H](OP(=O)([O-])[O-])[C@@H]3O)[C@@H](O)[C@H]2O)=C1
- lathosterol (MNXM810; chebi:17168), C27H46O, charge 0, SMILES CC(C)CCC[C@@H](C)[C@H]1CC[C@H]2C3=CC[C@H]4C[C@@H](O)CC[C@]4(C)[C@H]3CC[C@]12C
EC numbers: 1.1.1.270 (3beta-hydroxysteroid 3-dehydrogenase)

The same reaction in each source database:
- MetaCyc RXN-20442: lathosterol + NADP+ <= lathosterone + NADPH + H+
